Organism: Bacillus pumilus SAFR-032
Source: RegPrecise 3
Regulator type: RNA regulatory element
Size: 1 genes in 1 operons
Method: comparative genomics reconstruction; positions are relative to the first gene's start codon

Regulated operons:
Operon alaS
  Element: ACTGAATTCAATGAC... at -291 (score 92.1)
  alaS (BPUM_2380): Alanyl-tRNA synthetase (EC 6.1.1.7)

Regulon: T-box(Ala) regulon
Biological process: Amino acid metabolism
Effector: Ala-tRNA
Regulator family: RF00230
Regulog: T-box(Ala) - Bacillales
